Estrogen receptor agonism leading to reduced survival and population growth due to renal failure
Adverse outcome pathway 536, AOP-Wiki. Short name: ER agonism leads to reduced survival/population growth

Abstract:
This adverse outcome pathway details the linkage between binding and activation of estrogen receptor as a nuclear transcription factor, primarily in oviparous male vertebrates, and a decrease in population growth. Estrogen receptors are ligand-dependent transcription factors that regulate gene transcription through estrogen response elements, allowing for the normal biological functions of estrogens (Klinge, 2001). However, various chemicals/classes of chemicals have been shown to act as ER agonists with the most potent being estradiol (E2) and ethinylestradiol (EE2) (Aarts et al., 2013). Numerous compounds including polycyclic aromatic hydrocarbons, chlorinated chemicals (e.g. PCBs), plasticizers (e.g. phthalates), and phenolic industrial chemicals (e.g., alkylphenols, parabens), and plant sterols also interact with ERα in vitro, with the potential to produce in vivo estrogenic effects (Ng et al., 2014; Pillon et al., 2005). A well characterized response to ER agonists involves hepatic production of vitellogenin (VTG; egg yolk precursor protein). Induction of vtg mRNA can result in elevated plasma VTG, particularly in oviparous male vertebrates, and can potentially cause downstream issues such as renal failure and morbidity. This AOP is relevant to both sexes, although more so to males as they do not produce VTG under normal conditions and have no mechanism for readily excreting the lipoprotein (Sumpter & Jobling, 1995). While many aspects of the biology underlying this AOP are largely conserved across oviparous vertebrates our, focus on KER between increased plasma VTG and increased renal pathology was on freshwater fish. Therefore, caution should be used in applying the whole of the AOP beyond freshwater fish species.

Events in order:
1. Molecular initiating event: Agonism, Estrogen receptor [molecular level]
2. Key event: Increase, Vitellogenin synthesis in liver [tissue level]
3. Key event: Increase, Plasma vitellogenin concentrations [organ level]
4. Key event: Increase, Renal pathology due to VTG deposition [organ level]
5. Key event: Increased Mortality [population level]
6. Key event: Decrease, Population growth rate [population level]

Causal links:
- Agonism, Estrogen receptor leads to Increase, Vitellogenin synthesis in liver (adjacent, evidence high, quantitative understanding low)
- Increase, Vitellogenin synthesis in liver leads to Increase, Plasma vitellogenin concentrations (adjacent, evidence high, quantitative understanding moderate)
- Increase, Plasma vitellogenin concentrations leads to Increase, Renal pathology due to VTG deposition (adjacent, evidence moderate, quantitative understanding low)
- Increase, Renal pathology due to VTG deposition leads to Increased Mortality (adjacent, evidence moderate, quantitative understanding low)
- Increased Mortality leads to Decrease, Population growth rate (adjacent, evidence moderate, quantitative understanding moderate)

Background:
The key events in this AOP are well defined in the literature, particularly the early events. While this AOP was initially entered into the wiki over ten years ago it was only entered as a set of place-holder pages for which a full weight of evidence assembly had not been conducted. Following studies conducted on estrogenic PFAS, described below, there was motivation to redevelop and update the AOP.
Houck et al. (2021) used an in vitro high throughput platform to screen and categorize more than 140 structurally diverse PFAS based on their pathway-specific bioactivities including estrogenic activity. Villeneuve et al. (2023) confirmed the estrogenic activity of four diols identified by Houck et al. (2021) in 4 day in vivo experiment that evaluated expression of ER responsive genes in male fathead minnows. This led to the motivation to further evaluate FC10-diol, which showed the strongest response, using both male and female fathead minnows in a 21-day study. This study design allowed for the measurement of nearly all the key events within this AOP and allowed for linking activation of the ER to impacts on survival and reproduction in fish.

Development strategy:
This AOP was developed based on data derived from literature searches conducted online in PubMed, Scopus, and Google Scholar. Specific literature searches were used to add evidence from other studies for each key event. The initial search terms for the key events included: “estrogen receptor agonism”, “vitellogenin expression”, “vitellogenin plasma”, and “renal pathology”. This AOP focuses on fish as most of the literature used was based on fish studies, however this AOP can probably be applied to other oviparous vertebrate species as well. No systematic review approach was applied.

Domain of applicability:
Sex: Although this AOP is applicable to both sexes it is far more relevant for males. This is in part because females have an excretion pathway for vitellogenin - namely deposition into oocytes which are then released into the environment. Males lack that mechanism, and thus are more likely to accumulate protein that can cause kidney pathologies.
Life stages: This AOP is applicable to all life stages following the differentiation of the liver and kidney. Larvae prior to liver and kidney differentiation should not be included.
Taxonomic: The assumed taxonomic applicability domain of this AOP is oviparous vertebrates that synthesize yolk precursor proteins and have functional kidneys (e.g., Aves NCBITaxon:8782 , Monotremata NCBITaxon:9255 , Cyclostomata NCBITaxon:1476529, Actinopterygii NCBITaxon:7898 , Amphibia NCBITaxon:8292 , Lepidosauria NCBITaxon:8504 , Testudines NCBITaxon:8459 , Crocodylidae NCBITaxon:8493).

Essentiality of the key events:
Overall, the confidence in the supporting data for essentiality of KEs within the AOP is moderate. There is direct evidence of ER agonism leading to an increase in vitellogenin mRNA expression that is supported in multiple review articles (e.g., Matozzo et al., 2008; Palmer & Selcer, 1996; Verderame & Scudiero, 2017). Similarly, there is direct evidence vtg mRNA synthesis precedes increases in plasma VTG. Korte et al. (2000) observed vtg mRNA increase in the liver of male fathead minnows within 4 hours followed by plasma VTG increase within 16 hours of treatment. There is indirect evidence that increased plasma VTG can lead to downstream KE, renal pathology, as well as resulting in downstream AOs, mortality and decrease in population growth rate. Studies have shown that when large quantities of VTG are circulating it can lead to hyalin material accumulation in the kidneys which can cause significant pathology (e.g., Folmar et al., 2001; Herman & Kincaid, 1988). Because the kidneys perform a suite of physiological roles that are critical for organismal homeostasis including waste excretion, osmoregulation, and fluid homeostasis (Preuss, 1993), damage to the renal system, including damage caused by circulating VTG, can lead to a loss of renal functions such as decreased glomerular filtration rate or impaired clearance of waste products which can lead to mortality (McKee & Wingert, 2015). As survival rate is an obvious determinant of population size there is indirect evidence linking increased mortality to decrease in population growth rate.

Weight of evidence:
The weight of evidence for each of the KERs comprising the AOP are ranked moderate to high. In particular the biological plausibility at the molecular and cellular level of the early key events is strong. The biological plausibility linking ER activation to increased vtg mRNA synthesis is high. Actions of endogenous and exogenous estrogens are mediated by the ER which is part of the nuclear receptor superfamily. Binding to the ligand-binding domain (LBD) of the ER initiates a series of molecular events culminating in the modulation of genes. Transcription of vtg is regulated by estrogens and their interaction on ERs and under high estrogen stimulation the fold increase of vtg transcripts increases by orders of magnitude (Brock & Shapiro, 1983). Additionally, there is high biological plausibility linking increased vtg mRNA synthesis to increased plasma VTG. The liver is the primary source of VTG synthesis and production and after it is synthesized it is secreted into the blood (Wallace, 1985). Vitellogenin transcription and translation results in protein production although there is a delay between expression of vtg and actual production/detection of VTG (e.g., Korte et al. 2000). Although a precise quantitative relationship describing all steps of vitellogenesis transcription/translation has not been described there are models and statistical relationships that define quantitative relationships between circulating E2 concentrations and circulating VTG concentrations have been developed (Ankley et al., 2008; Li et al., 2011; Murphy et al., 2009; Murphy et al., 2005).
Some uncertainties regarding the connection between increased VTG availability and the increase in renal pathology remain, resulting in our weight of evidence call as moderate. However, there is evidence that when large quantities of VTG are circulating, hyalin material can accumulate in the kidneys which can cause significant pathology (Folmar et al., 2001; Herman & Kincaid, 1988; Palace et al., 2002). Additionally, numerous studies have documented further renal pathology such as hemorrhages in kidney tubules, hypertrophy of tubular epithelia, accumulated eosinophilic material in renal tissue, and edema in the interstitium between kidney tubules (e.g., Folmar et al., 2001; Hahlbeck et al., 2004; Länge et al., 2001; Mihaich et al., 2012; Palace et al., 2002; Zha et al., 2007). In fish exposed to estrogenic compounds there can be excessive production of VTG, which leads to renal failure, and increases mortality in fish (Herman & Kincaid, 1988). Generally, the molecular mass of proteins in glomerular filtrate are lower than albumin but when proteins like VTG are deposited in the kidneys they cannot be resorbed and the excess protein can lead to glomerular rupturing or hemorrhaging (Tojo & Kinugasa, 2012). Ultimately these pathologies can cause acute renal failure resulting in mortality. As survival rate is an obvious determinant of population size and is included in population modeling to calculate long-term persistence of the population (e.g., Miller et al., 2020) there is a moderate weight of evidence linking increased mortality to decrease in population growth rate. Numerous factors have the potential to lead to declining populations (e.g., increased mortality in the reproductive population, excessive mortality in larval population) however there is considerable evidence to support the idea that ER agonism can ultimately lead to decrease in the population growth. A notable example exposed fathead minnows to low concentrations of 17α-ethynylestradiol (EE2) in the Experimental Lakes Area, Canada. Vitellogenin mRNA and plasma was significantly elevated and, after the second season of EE2 additions to the lake, the fathead minnow population collapsed due to loss of the young-of-the-year (Kidd et al., 2007; Palace et al., 2002). Overall, there is considerable evidence to support the idea that ER agonism can ultimately lead to decrease in the population growth rate. Overall weight of evidence is moderate.
Uncertainties, inconsistencies, and data gaps
- Uncertainties related to MIE: Some uncertainty remains regarding which ER subtype(s) regulates vitellogenin gene expression in the liver of fish. In general, the literature suggests a close interplay between several ER subtypes in the regulation of vitellogenesis. Consequently, at present, the AOP is generalized to impacts on all ER subtypes, even though it remains possible that impacts on a particular sub-type may drive the adverse response.
- Using selective agonists and antagonists for ERα and ERβ, it was concluded that ERβ was primarily responsible for inducing vitellogenin production in rainbow trout and that compounds exhibiting ERα selectivity would not be detected using a vitellogenin ELISA bioassay (Leaños-Castañeda & Van Der Kraak, 2007). However, a subsequent study conducted in tilapia concluded that agonistic and antagonistic characteristics of mammalian, isoform-specific ER agonists and antagonists, cannot be reliably extrapolated to piscine ERs (Davis et al., 2010).
- Based on RNA interference knock-down experiments Nelson and Habibi (Nelson & Habibi, 2010) proposed a model in which all ER subtypes are involved in E2-mediated vitellogenesis, with ERβ isoforms stimulating expression of both vitellogenin and ERα gene expression, and ERα helping to drive vitellogenesis, particularly as it becomes more abundant following sensitization.
- Uncertainties related to cause of renal pathology: Although the accumulation of hyalin material/lipoprotein within the kidneys has been confirmed to be partially caused by accumulated VTG, some of the accumulated proteins do not respond to VTG antibody (e.g., Folmar et al., 2001). Because male fish will also express other estrogen inducible proteins such as vitelline envelope and zona radiata some renal pathology could be caused by these related proteins rather than VTG (Johan Hyllner et al., 1994; Oppen‐Berntsen et al., 1994).
- Proliferative kidney disease (PKD) in fish caused by the parasite Tetracapsuloides bryosalmonae results in significant kidney pathology. However, when PKD infection took place under simultaneous exposure to EE2, kidney pathology was less pronounced even though hepatic vtg was elevated in fish exposed to the estrogen (Bailey et al., 2019; Rehberger et al., 2020).

Known modulating factors:
Modulating Factor (MF) | Influence or Outcome | KER(s) involved
| |

Quantitative considerations:
Overall, the quantitative understanding for this AOP is low. Presently there is insufficient data to develop a quantitative AOP linking ER activation to mortality and decreased population growth rate. However, a 21-day reproductive study to estrogenic PFAS, FC10-diol, which allowed for the measurement of nearly all the key events within this AOP and allowed for linking activation of the ER to impacts on survival and reproduction in fish (Ankley et al. in prep).
Increase in vtg synthesis leading to increase in plasma VTG was scored as having a moderate quantitative understanding due to the well-defined relationship between gene expression and protein synthesis. However, because the delay between expression of vtg and production/detection of VTG is not well defined our understanding is still limited.

References:
Aarts, J. M. M. J. G., Wang, S., Houtman, R., van Beuningen, R. M. G. J., Westerink, W. M. A., Van De Waart, B. J., Rietjens, I. M. C. M., & Bovee, T. F. H. (2013). Robust Array-Based Coregulator Binding Assay Predicting ERα-Agonist Potency and Generating Binding Profiles Reflecting Ligand Structure. Chemical Research in Toxicology, 26(3), 336-346. https://doi.org/10.1021/tx300463b
Ankley, G. T., Miller, D. H., Jensen, K. M., Villeneuve, D. L., & Martinović, D. (2008). Relationship of plasma sex steroid concentrations in female fathead minnows to reproductive success and population status. Aquatic Toxicology, 88(1), 69-74. https://doi.org/https://doi.org/10.1016/j.aquatox.2008.03.005
Bailey, C., von Siebenthal, E. W., Rehberger, K., & Segner, H. (2019). Transcriptomic analysis of the impacts of ethinylestradiol (EE2) and its consequences for proliferative kidney disease outcome in rainbow trout (Oncorhynchus mykiss). Comparative Biochemistry and Physiology Part C: Toxicology & Pharmacology, 222, 31-48. https://doi.org/https://doi.org/10.1016/j.cbpc.2019.04.009
Brock, M. L., & Shapiro, D. (1983). Estrogen regulates the absolute rate of transcription of the Xenopus laevis vitellogenin genes. Journal of Biological Chemistry, 258(9), 5449-5455.
Davis, L., Katsu, Y., Iguchi, T., Lerner, D., Hirano, T., & Grau, E. (2010). Transcriptional activity and biological effects of mammalian estrogen receptor ligands on three hepatic estrogen receptors in Mozambique tilapia. The Journal of steroid biochemistry and molecular biology, 122(4), 272-278.
Folmar, L. C., Gardner, G. R., Schreibman, M. P., Magliulo-Cepriano, L., Mills, L. J., Zaroogian, G., Gutjahr-Gobell, R., Haebler, R., Horowitz, D. B., & Denslow, N. D. (2001). Vitellogenin-induced pathology in male summer flounder (Paralichthys dentatus). Aquatic Toxicology, 51(4), 431-441.
Hahlbeck, E., Katsiadaki, I., Mayer, I., Adolfsson-Erici, M., James, J., & Bengtsson, B.-E. (2004). The juvenile three-spined stickleback (Gasterosteus aculeatus L.) as a model organism for endocrine disruption II—kidney hypertrophy, vitellogenin and spiggin induction. Aquatic Toxicology, 70(4), 311-326.
Herman, R. L., & Kincaid, H. L. (1988). Pathological effects of orally administered estradiol to rainbow trout. Aquaculture, 72(1-2), 165-172.
Houck, K. A., Patlewicz, G., Richard, A. M., Williams, A. J., Shobair, M. A., Smeltz, M., Clifton, M. S., Wetmore, B., Medvedev, A., & Makarov, S. (2021). Bioactivity profiling of per- and polyfluoroalkyl substances (PFAS) identifies potential toxicity pathways related to molecular structure. Toxicology, 457, 152789. https://doi.org/https://doi.org/10.1016/j.tox.2021.152789
Johan Hyllner, S., Silvers, C., & Haux, C. (1994). Formation of the vitelline envelope precedes the active uptake of vitellogenin during oocyte development in the rainbow trout, Oncorhynchus mykiss. Molecular Reproduction and Development, 39(2), 166-175.
Kidd, K. A., Blanchfield, P. J., Mills, K. H., Palace, V. P., Evans, R. E., Lazorchak, J. M., & Flick, R. W. (2007). Collapse of a fish population after exposure to a synthetic estrogen. Proceedings of the National Academy of Sciences, 104(21), 8897-8901. https://doi.org/doi:10.1073/pnas.0609568104
Klinge, C. M. (2001). Estrogen receptor interaction with estrogen response elements. Nucleic Acids Res, 29(14), 2905-2919. https://doi.org/10.1093/nar/29.14.2905
Länge, R., Hutchinson, T. H., Croudace, C. P., Siegmund, F., Schweinfurth, H., Hampe, P., Panter, G. H., & Sumpter, J. P. (2001). Effects of the synthetic estrogen 17α‐ethinylestradiol on the life‐cycle of the fathead minnow (Pimephales promelas). Environmental Toxicology and Chemistry: An International Journal, 20(6), 1216-1227.
Leaños-Castañeda, O., & Van Der Kraak, G. (2007). Functional characterization of estrogen receptor subtypes, ERα and ERβ, mediating vitellogenin production in the liver of rainbow trout. Toxicology and applied pharmacology, 224(2), 116-125.
Li, Z., Kroll, K. J., Jensen, K. M., Villeneuve, D. L., Ankley, G. T., Brian, J. V., Sepúlveda, M. S., Orlando, E. F., Lazorchak, J. M., Kostich, M., Armstrong, B., Denslow, N. D., & Watanabe, K. H. (2011). A computational model of the hypothalamic - pituitary - gonadal axis in female fathead minnows (Pimephales promelas) exposed to 17α-ethynylestradiol and 17β-trenbolone. BMC Systems Biology, 5(1), 63. https://doi.org/10.1186/1752-0509-5-63
Matozzo, V., Gagné, F., Marin, M. G., Ricciardi, F., & Blaise, C. (2008). Vitellogenin as a biomarker of exposure to estrogenic compounds in aquatic invertebrates: A review. Environment International, 34(4), 531-545. https://doi.org/https://doi.org/10.1016/j.envint.2007.09.008
McKee, R. A., & Wingert, R. A. (2015). Zebrafish Renal Pathology: Emerging Models of Acute Kidney Injury. Current Pathobiology Reports, 3(2), 171-181. https://doi.org/10.1007/s40139-015-0082-2
Mihaich, E., Rhodes, J., Wolf, J., van der Hoeven, N., Dietrich, D., Hall, A. T., Caspers, N., Ortego, L., Staples, C., & Dimond, S. (2012). Adult fathead minnow, Pimephales promelas, partial life‐cycle reproductive and gonadal histopathology study with bisphenol A. Environmental toxicology and chemistry, 31(11), 2525-2535.
Murphy, C. A., Rose, K. A., Rahman, M. S., & Thomas, P. (2009). Testing and applying a fish vitellogenesis model to evaluate laboratory and field biomarkers of endocrine disruption in Atlantic croaker (Micropogonias undulatus) exposed to hypoxia. Environmental toxicology and chemistry, 28(6), 1288-1303. https://doi.org/https://doi.org/10.1897/08-304.1
Murphy, C. A., Rose, K. A., & Thomas, P. (2005). Modeling vitellogenesis in female fish exposed to environmental stressors: predicting the effects of endocrine disturbance due to exposure to a PCB mixture and cadmium. Reproductive Toxicology, 19(3), 395-409. https://doi.org/https://doi.org/10.1016/j.reprotox.2004.09.006
Nelson, E. R., & Habibi, H. R. (2010). Functional Significance of Nuclear Estrogen Receptor Subtypes in the Liver of Goldfish. Endocrinology, 151(4), 1668-1676. https://doi.org/10.1210/en.2009-1447
Ng, H. W., Perkins, R., Tong, W., & Hong, H. (2014). Versatility or Promiscuity: The Estrogen Receptors, Control of Ligand Selectivity and an Update on Subtype Selective Ligands. International Journal of Environmental Research and Public Health, 11(9), 8709-8742. https://www.mdpi.com/1660-4601/11/9/8709
Oppen‐Berntsen, D., Olsen, S., Rong, C., Taranger, G., Swanson, P., & Walther, B. (1994). Plasma levels of eggshell zr‐proteins, estradiol‐17β, and gonadotropins during an annual reproductive cycle of Atlantic salmon (Salmo salar). Journal of Experimental Zoology, 268(1), 59-70.
Palace, V. P., Evans, R. E., Wautier, K., Baron, C., Vandenbyllardt, L., Vandersteen, W., & Kidd, K. (2002). Induction of vitellogenin and histological effects in wild fathead minnows from a lake experimentally treated with the synthetic estrogen, ethynylestradiol. Water Quality Research Journal, 37(3), 637-650.
Palmer, B. D., & Selcer, K. W. (1996). Vitellogenin as a biomarker for xenobiotic estrogens: a review. Environmental Toxicology and Risk Assessment: Biomarkers and Risk Assessment: Fifth Volume, 3-22.
Pillon, A., Boussioux, A.-M., Escande, A., Aït-Aïssa, S., Gomez, E., Fenet, H., Ruff, M., Moras, D., Vignon, F., & Duchesne, M.-J. (2005). Binding of estrogenic compounds to recombinant estrogen receptor-α: application to environmental analysis. Environmental Health Perspectives, 113(3), 278-284.
Preuss, H. G. (1993). Basics of renal anatomy and physiology. Clinics in laboratory medicine, 13(1), 1-11.
Rehberger, K., Wernicke von Siebenthal, E., Bailey, C., Bregy, P., Fasel, M., Herzog, E. L., Neumann, S., Schmidt-Posthaus, H., & Segner, H. (2020). Long-term exposure to low 17α-ethinylestradiol (EE2) concentrations disrupts both the reproductive and the immune system of juvenile rainbow trout, Oncorhynchus mykiss. Environment International, 142, 105836. https://doi.org/https://doi.org/10.1016/j.envint.2020.105836
Sumpter, J. P., & Jobling, S. (1995). Vitellogenesis as a biomarker for estrogenic contamination of the aquatic environment. Environmental Health Perspectives, 103(suppl 7), 173-178. https://doi.org/10.1289/ehp.95103s7173
Tojo, A., & Kinugasa, S. (2012). Mechanisms of glomerular albumin filtration and tubular reabsorption. Int J Nephrol, 2012, 481520. https://doi.org/10.1155/2012/481520
Verderame, M., & Scudiero, R. (2017). Estrogen-dependent, extrahepatic synthesis of vitellogenin in male vertebrates: A mini-review. Comptes Rendus Biologies, 340(3), 139-144. https://doi.org/https://doi.org/10.1016/j.crvi.2017.01.005
Villeneuve, D. L., Blackwell, B. R., Cavallin, J. E., Collins, J., Hoang, J. X., Hofer, R. N., Houck, K. A., Jensen, K. M., Kahl, M. D., Kutsi, R. N., Opseth, A. S., Santana Rodriguez, K. J., Schaupp, C., Stacy, E. H., & Ankley, G. T. (2023). Verification of In Vivo Estrogenic Activity for Four Per- and Polyfluoroalkyl Substances (PFAS) Identified as Estrogen Receptor Agonists via New Approach Methodologies. Environmental Science & Technology, 57(9), 3794-3803. https://doi.org/10.1021/acs.est.2c09315
Wallace, R. A. (1985). Vitellogenesis and oocyte growth in nonmammalian vertebrates. Oogenesis, 127-177.
Zha, J., Wang, Z., Wang, N., & Ingersoll, C. (2007). Histological alternation and vitellogenin induction in adult rare minnow (Gobiocypris rarus) after exposure to ethynylestradiol and nonylphenol. Chemosphere, 66(3), 488-495.